medium-chain acyl-CoA dehydrogenase
Rhea reaction RHEA:14477

Enzyme classification: EC 1.3.8.7, medium-chain acyl-CoA dehydrogenase
Equation: a medium-chain 2,3-saturated fatty acyl-CoA + oxidized [electron-transfer flavoprotein] + H(+) = a medium-chain (2E)-enoyl-CoA + reduced [electron-transfer flavoprotein]
Left side:
- a medium-chain 2,3-saturated fatty acyl-CoA [medium-chain 3-substituted propanoyl-CoA(4−)]: CHEBI:83723; formula C24H35N7O17P3SR, charge -4; SMILES *CCC(=O)SCCNC(=O)CCNC(=O)[C@H](O)C(C)(C)COP(=O)([O-])OP(=O)([O-])OC[C@H]1O[C@@H](n2cnc3c(N)ncnc32)[C@H](O)[C@@H]1OP(=O)([O-])[O-]
- oxidized [electron-transfer flavoprotein]: GENERIC:10685; reactive part FAD (CHEBI:57692)
- H(+) [hydron]: CHEBI:15378; formula H, charge 1; SMILES [H+]
Right side:
- a medium-chain (2E)-enoyl-CoA [medium-chain 2,3-trans-enoyl CoA(4−)]: CHEBI:83726; formula C24H33N7O17P3SR, charge -4; SMILES */C=C/C(=O)SCCNC(=O)CCNC(=O)[C@H](O)C(C)(C)COP(=O)([O-])OP(=O)([O-])OC[C@H]1O[C@@H](n2cnc3c(N)ncnc32)[C@H](O)[C@@H]1OP(=O)([O-])[O-]
- reduced [electron-transfer flavoprotein]: GENERIC:10686; reactive part FADH2 (CHEBI:58307)
Reaction SMILES (left to right): *CCC(=O)SCCNC(=O)CCNC(=O)[C@H](O)C(C)(C)COP(=O)([O-])OP(=O)([O-])OC[C@H]1O[C@@H](N2C=NC3=C2N=CN=C3N)[C@H](O)[C@@H]1OP(=O)([O-])[O-].CC1=CC2=C(C=C1C)N(C[C@H](O)[C@H](O)[C@H](O)COP(=O)([O-])OP(=O)([O-])OC[C@H]1O[C@@H](N3C=NC4=C3N=CN=C4N)[C@H](O)[C@@H]1O)C1=NC(=O)[N-]C(=O)C1=N2.[H+]>>*/C=C/C(=O)SCCNC(=O)CCNC(=O)[C@H](O)C(C)(C)COP(=O)([O-])OP(=O)([O-])OC[C@H]1O[C@@H](N2C=NC3=C2N=CN=C3N)[C@H](O)[C@@H]1OP(=O)([O-])[O-].CC1=CC2=C(C=C1C)N(C[C@H](O)[C@H](O)[C@H](O)COP(=O)([O-])OP(=O)([O-])OC[C@H]1O[C@@H](N3C=NC4=C3N=CN=C4N)[C@H](O)[C@@H]1O)C1=C(N2)C(=O)NC(=O)N1
Status: approved, chemically balanced.
Gene Ontology function: GO:0070991 medium-chain fatty acyl-CoA dehydrogenase activity
Cross-references: KEGG R00392; MetaCyc RXN-11734
Specific form of: a 2,3-saturated acyl-CoA + oxidized [electron-transfer flavoprotein] + H(+) = a (2E)-enoyl-CoA + reduced [electron-transfer flavoprotein] (RHEA:44704)
General form of 11 reaction(s):
- hexanoyl-CoA + oxidized [electron-transfer flavoprotein] + H(+) = (2E)-hexenoyl-CoA + reduced [electron-transfer flavoprotein] (RHEA:43464)
- dodecanoyl-CoA + oxidized [electron-transfer flavoprotein] + H(+) = (2E)-dodecenoyl-CoA + reduced [electron-transfer flavoprotein] (RHEA:47296)
- decanoyl-CoA + oxidized [electron-transfer flavoprotein] + H(+) = (2E)-decenoyl-CoA + reduced [electron-transfer flavoprotein] (RHEA:48176)
- octanoyl-CoA + oxidized [electron-transfer flavoprotein] + H(+) = (2E)-octenoyl-CoA + reduced [electron-transfer flavoprotein] (RHEA:48180)
- nonanoyl-CoA + oxidized [electron-transfer flavoprotein] + H(+) = (2E)-nonenoyl-CoA + reduced [electron-transfer flavoprotein] (RHEA:48208)
- (5Z)-dodecenoyl-CoA + oxidized [electron-transfer flavoprotein] + H(+) = (2E,5Z)-dodecadienoyl-CoA + reduced [electron-transfer flavoprotein] (RHEA:82951)
- (6Z)-dodecenoyl-CoA + oxidized [electron-transfer flavoprotein] + H(+) = (2E,6Z)-dodecadienoyl-CoA + reduced [electron-transfer flavoprotein] (RHEA:84471)
- (4Z)-decenoyl-CoA(4-) + oxidized [electron-transfer flavoprotein] + H(+) = (2E,4Z)-decadienoyl-CoA + reduced [electron-transfer flavoprotein] (RHEA:84475)
- (6Z,9Z)-dodecadienoyl-CoA + oxidized [electron-transfer flavoprotein] + H(+) = (2E,6Z,9Z)-dodecatrienoyl-CoA + reduced [electron-transfer flavoprotein] (RHEA:84607)
- (4Z,7Z)-decadienoyl-CoA + oxidized [electron-transfer flavoprotein] + H(+) = (2E,4Z,7Z)-decatrienoyl-CoA + reduced [electron-transfer flavoprotein] (RHEA:84611)
- (5Z)-octenoyl-CoA + oxidized [electron-transfer flavoprotein] + H(+) = (2E,5Z)-octadienoyl-CoA + reduced [electron-transfer flavoprotein] (RHEA:84615)

Enzymes curated in Swiss-Prot (26 proteins, 17 organisms):
- Drosophila melanogaster (Fruit fly): Mcad, Medium-chain specific acyl-CoA dehydrogenase, mitochondrial (Q9VSA3; experimental; PMID:29563254)
- Homo sapiens (Human): ACADM, Medium-chain specific acyl-CoA dehydrogenase, mitochondrial (P11310; physiological direction left-to-right; experimental; PMID:1970566, PMID:21237683, PMID:8823175); ACADL, Long-chain specific acyl-CoA dehydrogenase, mitochondrial (P28330; physiological direction left-to-right; experimental; PMID:21237683, PMID:8155643, PMID:8823175); ACAD9, Complex I assembly factor ACAD9, mitochondrial (Q9H845; physiological direction left-to-right; experimental; PMID:16020546, PMID:24158852)
- Mus musculus (Mouse): Acadm, Medium-chain specific acyl-CoA dehydrogenase, mitochondrial (P45952; physiological direction left-to-right; experimental; PMID:16121256); Acadl, Long-chain specific acyl-CoA dehydrogenase, mitochondrial (P51174; physiological direction left-to-right; by similarity); Acad9, Complex I assembly factor ACAD9, mitochondrial (Q8JZN5; physiological direction left-to-right; by similarity)
- Mycobacterium tuberculosis (strain ATCC 25618 / H37Rv): fadE5, Broad-specificity linear acyl-CoA dehydrogenase FadE5 (O53666; experimental; PMID:32601219)
- Mycolicibacterium smegmatis (strain ATCC 700084 / mc(2)155) (Mycobacterium smegmatis): fadE5, Broad-specificity linear acyl-CoA dehydrogenase FadE5 (Q3L887; experimental; PMID:32601219)
- Rattus norvegicus (Rat): Acad9, Complex I assembly factor ACAD9, mitochondrial (B1WC61; physiological direction left-to-right; by similarity); Acadm, Medium-chain specific acyl-CoA dehydrogenase, mitochondrial (P08503; physiological direction left-to-right; experimental; PMID:3968063); Acadl, Long-chain specific acyl-CoA dehydrogenase, mitochondrial (P15650; physiological direction left-to-right; by similarity)
- Sus scrofa (Pig): ACADM, Medium-chain specific acyl-CoA dehydrogenase, mitochondrial (P41367; physiological direction left-to-right; experimental; PMID:3233192); ACADL, Long-chain specific acyl-CoA dehydrogenase, mitochondrial (P79274; physiological direction left-to-right; by similarity)
- Bos taurus (Bovine): ACADM, Medium-chain specific acyl-CoA dehydrogenase, mitochondrial (Q3SZB4; physiological direction left-to-right; by similarity)
- Caenorhabditis briggsae: CBG00953, Probable medium-chain specific acyl-CoA dehydrogenase 2, mitochondrial (A8WP91); acdh-10, Probable medium-chain specific acyl-CoA dehydrogenase 1, mitochondrial (A8XNF0)
- Caenorhabditis elegans: acdh-10, Probable medium-chain specific acyl-CoA dehydrogenase 10, mitochondrial (Q22347)
- Escherichia coli (strain K12): fadE, Acyl-coenzyme A dehydrogenase (Q47146; curator inference; PMID:12057976)
- Escherichia coli O157:H7: fadE, Acyl-coenzyme A dehydrogenase (Q8X7R2; by similarity)
- Macaca fascicularis (Crab-eating macaque) (Cynomolgus monkey): ACADL, Long-chain specific acyl-CoA dehydrogenase, mitochondrial (Q60HI0; physiological direction left-to-right; by similarity); ACADM, Medium-chain specific acyl-CoA dehydrogenase, mitochondrial (Q8HXY8; physiological direction left-to-right; by similarity)
- Pan troglodytes (Chimpanzee): ACADM, Medium-chain specific acyl-CoA dehydrogenase, mitochondrial (A5A6I0; physiological direction left-to-right; by similarity)
- Salmonella typhi: fadE, Acyl-coenzyme A dehydrogenase (Q8Z937; by similarity)
- Salmonella typhimurium (strain LT2 / SGSC1412 / ATCC 700720): fadE, Acyl-coenzyme A dehydrogenase (Q8ZRJ7; curator inference; PMID:10206693)
- Yersinia pestis: fadE, Acyl-coenzyme A dehydrogenase (Q8ZBY6; by similarity)

Literature: PMID:3968063, PMID:8356049, PMID:9890906, PMID:13239683, PMID:14728675, PMID:13295224
